Metastatic niches in the bone marrow
Tumor cell dormancy. Roger R. Gomis, et al. Mol Oncol. 2017 Jan;11(1):62-78. PMC5423221, F5

The metastatic niches in the bone marrow. In order to survive, DTC reside in different compartments in the bone marrow, so called niche. Niche occupancy depends on the pro‐survival interactions between metastatic cells (orange) and host stroma composed of different cell types of bone marrow (red or blue). In perivascular niche, sprouting neovasculature promotes micrometastatic outgrowth by secretion of periostin by endothelial cells (red) and Wnt signaling activation in metastatic cells. Mesenchymal cells in HSC niche (blue) release chemokine CXCL12 that, by CXCR4 receptor binding in metastatic cells, signals through PI3K‐AKT pathway. SRC kinase alterations in DTC amplify AKT pathway activation. DTC can also interact with osteogenic cells (blue) by formation of heterotypic adherens junctions between N‐cadherin and expressed by metastatic cells E‐cadherin. Therefore, mTOR signaling is activated promoting tumor growth.

Automatic matches of the figure's words to Homo sapiens gene names (unchecked): CDH2, CXCL12, CXCR4, SRC, CDH1, MTOR
